MNXR131421: peptide deformylase

Reaction: Met-Leu-p-nitroanilide (MNXM163429) + acetate (MNXM26) = N-Acetyl-Met-Leu-p-nitroanilide (MNXM168477) + H2O (WATER)
Not balanced or not checked.
EC numbers: 3.5.1.88 (peptide deformylase)

The same reaction in each source database:
- SABIO-RK 12648: H2O + N-Acetyl-Met-Leu-p-nitroanilide = Acetate + Met-Leu-p-nitroanilide
